2,3-dihydroxicinnamic acid (cpd09254) in ModelSEED biochemistry

formula C9H7O4, charge -1, mass 179.0; SMILES O=C([O-])/C=C/c1cccc(O)c1O; InChIKey SIUKXCMDYPYCLH-SNAWJCMRSA-M

Synonyms: (2E)-3-(2,3-dihydroxyphenyl)prop-2-enoate; (2E)-3-(2,3-Dihydroxyphenyl)prop-2-enoate; 2,3-dihydroxy-trans-cinnamate; 2,3-dihydroxycinnamic acid; trans-2,3-Dihydroxycinnamate

KEGG C12623; MetaCyc CPD-10796; ChEBI 58642; BiGG dhcinnm

Formed in:
- NAD + cis-3-(3-Carboxyethenyl)-3,5-cyclohexadiene-1,2-diol => NADH + H+ + 2,3-dihydroxicinnamic acid (rxn04600, EC 1.3.1.87)
- NADH + O2 + H+ + 3-Coumaric acid => H2O + NAD + 2,3-dihydroxicinnamic acid (rxn04602, EC 1.14.13.127)
Consumed in:
- O2 + 2,3-dihydroxicinnamic acid => H+ + 2-Hydroxy-6-ketononatrienedioate (rxn04603, EC 1.13.11.16)